Left side:
- 2,3-dihydroxy-p-cumate: CHEBI:36647; formula C10H11O4, charge -1; SMILES CC(C)c1ccc(C(=O)[O-])c(O)c1O
- O2 [dioxygen]: CHEBI:15379; formula O2, charge 0; SMILES O=O
Right side:
- 3-carboxy-2-hydroxy-7-methyl-6-oxo-(2Z,4Z)-octadienoate [2-hydroxy-3-carboxylato-6-oxo-7-methylocta-2,4-dienoate]: CHEBI:28977; formula C10H10O6, charge -2; SMILES CC(C)C(=O)/C=C\C(C(=O)[O-])=C(\O)C(=O)[O-]
- H(+) [hydron]: CHEBI:15378; formula H, charge 1; SMILES [H+]
Reaction SMILES (left to right): CC(C)C1=C(O)C(O)=C(C(=O)[O-])C=C1.O=O>>CC(C)C(=O)/C=C\C(C(=O)[O-])=C(\O)C(=O)[O-].[H+]
Status: approved, chemically balanced.

Enzymes curated in Swiss-Prot (2 proteins, 2 organisms):
- Pseudomonas putida (Arthrobacter siderocapsulatus): cmtC, 2,3-dihydroxy-p-cumate 3,4-dioxygenase (Q51976; physiological direction left-to-right; experimental; PMID:8631713)
- Pseudomonas reinekei: dhbA, 2,3-dihydroxybenzoate 3,4-dioxygenase (I6X9J4; experimental; PMID:22609919)

Literature: PMID:8631713

These participants make up RHEA:42568: 2,3-dihydroxy-p-cumate + O2 = 3-carboxy-2-hydroxy-7-methyl-6-oxo-(2Z,4Z)-octadienoate + H(+)
Gene Ontology function: GO:0018571 2,3-dihydroxy-p-cumate dioxygenase activity
Cross-references: MetaCyc RXN-666; KEGG R05248
